propionate kinase  (Acetate kinase, ackA, UniProt B7UYA0)

Organism: Pseudomonas aeruginosa LESB58
EC: 2.7.2.1

Function
Catalyzes the formation of acetyl phosphate from acetate and ATP. Can also catalyze the reverse reaction.

Reactions catalysed
Adenosine diphosphate + propanoyl phosphate => Adenosine triphosphate + Propionic acid